A compound

Properties
* Formula: C13H5Cl2N3
* Exact mass: 272.9861
* Mol weight: 274.10

Classification
* Pesticides > Obsolete pesticides > Fungicides > Pyridine fungicides

This compound is Pyridinitril.
KEGG compound C18931

Cross-references
* CAS: 1086-02-8
* PubChem: 124489603
* ChEBI: 82073
